Subunit: GABRB2
Organism: Homo sapiens

Complexes listed under this subunit:
- GABA-A_a1b2_complex: GABRA1, GABRB2 [CellChatDB, CellPhoneDB]
- GABA-A (a6-b2-d) receptor: GABRD, GABRB2 x2, GABRA6 x2 [ComplexPortal, SIGNOR; PMID 34417930, 28528665, 14755292, 18790874]
- GABA-A (a4-b2-d) receptor: GABRD, GABRB2 x2, GABRA4 x2 [CellChatDB, CellPhoneDB, ComplexPortal, SIGNOR; PMID 34417930, 14755292, 18790874]
- GABA-A receptor (GABRA1, GABRB2, GABRD): GABRD, GABRA1 x2, GABRB2 x2 [CORUM, CellChatDB, CellPhoneDB, ComplexPortal; PMID 34153311, 17159992, 34417930, 18204487, 15115768, 14755292, 27493204, 36804572, 19766404]